Reaction: L-lysine + 2 L-arginine = Arginyl-Arginyl-Lysine + 2 H2O
Mass and charge balanced.
Compounds:
- L-lysine (MNXM1364268; chebi:32551), C6H15N2O2, charge 1, SMILES [NH3+]CCCC[C@H]([NH3+])C(=O)[O-]
- L-arginine (MNXM739527; chebi:32682), C6H15N4O2, charge 1, SMILES NC(=[NH2+])NCCC[C@H]([NH3+])C(=O)[O-]
- Arginyl-Arginyl-Lysine (MNXM744621; biggM:argarglys), C18H41N10O4, charge 3, SMILES NC(=[NH2+])NCCC[C@@H](N)C(=O)N[C@@H](CCCNC(N)=[NH2+])C(=O)N[C@H](CCCC[NH3+])C(=O)O
- H2O (WATER; mnx:WATER), H2O, charge 0, SMILES [H]O[H]

The same reaction in each source database:
- BiGG: 2 L-Arginine + L-Lysine = 2 H2O H2O + Arginyl-Arginyl-Lysine

Names: Metabolism (Formation/Degradation) of ArgArgLys

Source identifiers: BiGG ARGARGLYSr
MetaNetX MNXR154710
